Trim9: innate immunity interactions
Curated in InnateDB. Organism: Mus musculus.

- Prkcsh interacts with Trim9 (physical association). two hybrid, PMID 22337885; anti tag coimmunoprecipitation, epithelial cell, embryonic kidney cell line, PMID 22337885; affinity chromatography technology, PMID 22337885
- Trim9 interacts with D3Bwg0562e (physical association). two hybrid, PMID 22337885